Type: synthetic organic

Targets:
K2P5.1 [Kcnk5] (channel blocker; pIC50 4.6; mouse; PMID 11560934)
KNa1.1 [KCNT1] (channel blocker, antagonist; human; PMID 23271893)
KNa1.2 [KCNT2] (channel blocker, antagonist; human; PMID 23271893)
Kv10.1 [KCNH1] (channel blocker; pIC50 6.6; human; PMID 12522086)
Kv1.5 [KCNA5] (channel blocker; pIC50 6.9; human; PMID 7838129)

Ligand: clofilium